FZD10
Organism: Gallus gallus
Protein name: Frizzled-10

Ligands in cell-cell communication lists:
- MYOC: listed by ConnectomeDB2025; inferred from the human pair; PMID 19188438
- WNT1 (Protein Wnt-1): listed by ConnectomeDB2025; PMID 24599775
- WNT10A: listed by ConnectomeDB2025; inferred from the human pair; PMID 29844390
- WNT11 (Protein Wnt-11): listed by ConnectomeDB2025; inferred from the human pair; PMID 29717114
- WNT3: listed by ConnectomeDB2025; inferred from the human pair; PMID 28733458
- WNT3A (Protein Wnt-3a): listed by ConnectomeDB2025; PMID 24599775, 28733458
- WNT7A: listed by ConnectomeDB2025; inferred from the human pair; PMID 18567805
- WNT7B (Protein Wnt-7b): listed by ConnectomeDB2025; inferred from the human pair; PMID 15923619, 29844390
- WNT9A (Protein Wnt-9a): listed by ConnectomeDB2025; inferred from the human pair; PMID 28733458
- WNT9B: listed by ConnectomeDB2025; inferred from the human pair; PMID 28733458